CBL: innate immunity interactions
Curated in InnateDB. Organism: Homo sapiens.

- AXL interacts with CBL (physical association). coimmunoprecipitation, epithelial cell, lens epithelium, PMID 15958209; affinity chromatography technology, PMID 15958209
- CBL interacts with Grap2 (physical association). pull down, T cell, T-lymphocyte cell line, PMID 19523899
- CBL physically interacts with CD40 (physical interaction). coimmunoprecipitation, epithelial cell, mammary gland, PMID 12637493
- CD33 interacts with CBL (physical association). pull down, fibroblast, kidney, PMID 18062779; affinity chromatography technology, PMID 18062779
- EGR1 interacts with CBL (physical association; CBL dna). chromatin immunoprecipitation array, monocyte, peripheral blood, PMID 19374776
- LYN interacts with CBL (physical association). two hybrid, PMID 9160881; affinity chromatography technology, PMID 12244174; coimmunoprecipitation, PMID 8621719; affinity chromatography technology, PMID 18235045; affinity chromatography technology, PMID 7721825; affinity chromatography technology, PMID 15190072
- LYN physically interacts with CBL (physical interaction). coimmunoprecipitation, PMID 7721825; affinity chromatography technology, PMID 12244174; pull down, PMID 7782294; two hybrid, PMID 9160881
- SYK physically interacts with CBL (physical interaction). anti tag coimmunoprecipitation, fibroblast, kidney cell line, PMID 10617633; coimmunoprecipitation, myeloblast, promyelocytic leukemia cell line, PMID 11331248; isothermal titration calorimetry, PMID 18273061; x-ray crystallography, PMID 18273061; enzymatic study, PMID 11742985; pull down, PMID 9857068; pull down, PMID 10617633; enzymatic study, PMID 15556646; pull down, PMID 15536084
- TRAF6 physically interacts with CBL (physical interaction). coimmunoprecipitation, dendritic cell, bone marrow, PMID 11406619
- VAV1 physically interacts with CBL (physical interaction). coimmunoprecipitation, myeloblast, promyelocytic leukemia cell line, PMID 11331248; far western blotting, PMID 9200440; pull down, PMID 9200440